Organism: Homo sapiens
Source: miRTarBase
Content: experimentally tested microRNA to target interactions; genes are those of the organism named

Repressed targets with strong evidence (5):
- FGF2 (fibroblast growth factor 2): Luciferase reporter assay, Western blot; PMID 26650737
- IRAK2 (interleukin 1 receptor associated kinase 2): Immunofluorescence, Immunohistochemistry (IHC), Luciferase reporter assay, qRT-PCR, Western blotting; PMID 32706167
- MFN2 (mitofusin 2): Immunohistochemistry, Luciferase reporter assay, qRT-PCR; PMID 27693395
- SMAD3 (SMAD family member 3): Luciferase reporter assay, Western blotting, Immunoprecipitaion (IP), qRT-PCR; PMID 33363213
- UBE2I (ubiquitin conjugating enzyme E2 I): Luciferase reporter assay, RNA-seq, qRT-PCR; PMID 32536822

Weak evidence from HITS-CLIP, PMID 19536157 (5):
AP3B1 BMI1 COMMD3-BMI1 IGFBP5 LRIG2

Weak evidence from HITS-CLIP, PMID 23313552 (5):
- TNPO1 (transportin 1)
- ACBD5 (acyl-CoA binding domain containing 5)
- PTPN14 (protein tyrosine phosphatase non-receptor type 14)
- DYRK2 (dual specificity tyrosine phosphorylation regulated kinase 2)
- AGMAT (agmatinase (putative))

Weak evidence from HITS-CLIP, PMID 23824327 (7):
- AR (androgen receptor)
- WASF2 (WASP family member 2)
- CCN2 (cellular communication network factor 2)
- LPP (LIM domain containing preferred translocation partner in lipoma)
- BID (BH3 interacting domain death agonist)
- CBS (cystathionine beta-synthase)
- ALDH1A2 (aldehyde dehydrogenase 1 family member A2)

Weak evidence from HITS-CLIP, PMID 24906430 (1):
- VSNL1 (visinin like 1)

Weak evidence from HITS-CLIP, PMID 27418678 (1):
- ZNF585A (zinc finger protein 585A)

Weak evidence from HITS-CLIP, PMID 28735896 (1):
- CMTM6 (CKLF like MARVEL transmembrane domain containing 6)

Weak evidence from Microarray, qRT-PCR, PMID 27144577 (9):
- CUL2 (cullin 2)
- DSC3 (desmocollin 3)
- CADM2 (cell adhesion molecule 2)
- DENND1B (DENN domain containing 1B)
- CDK6 (cyclin dependent kinase 6)
- CLTC (clathrin heavy chain)
- RAB6A (RAB6A, member RAS oncogene family)
- PAIP2 (poly(A) binding protein interacting protein 2)
- MTHFD2L (methylenetetrahydrofolate dehydrogenase (NADP+ dependent) 2 like)

Weak evidence from PAR-CLIP, HITS-CLIP, PMID 21572407 (2):
MRPS30 NRIP1

Weak evidence from PAR-CLIP, PMID 20371350 (6):
CCDC14, TUBB2A, RNF44, PABPC4L, OBI1, TM9SF3

Weak evidence from PAR-CLIP, PMID 21572407 (12):
CCT4, DROSHA, HOXA10, HOXA9, NFATC2IP, PPIF, PREPL, RAB1A, RPS6KA5, SH3GLB1, TMEM117, USP46

Weak evidence from PAR-CLIP, PMID 22012620 (15):
AGO2 AMOTL1 ANP32E ATP6V1C1 CLCN3 EI24 ERBIN ERGIC2 FRK IPO7 PTAR1 SUB1 SULT1B1 TBC1D15 UBE2E3

Weak evidence from PAR-CLIP, PMID 22100165 (1):
ABCG2

Weak evidence from PAR-CLIP, PMID 23446348 (8):
- PRKAA1 (protein kinase AMP-activated catalytic subunit alpha 1)
- TENT4A (terminal nucleotidyltransferase 4A)
- RSBN1 (round spermatid basic protein 1)
- UBE2D3 (ubiquitin conjugating enzyme E2 D3)
- MTRNR2L6 (MT-RNR2 like 6 (pseudogene))
- CCNT1 (cyclin T1)
- KLHL15 (kelch like family member 15)
- RPS4X (ribosomal protein S4 X-linked)

Weak evidence from PAR-CLIP, PMID 23592263 (9):
ARL6IP1, B2M, CDC25A, MYC, NUS1, SH3BP5, YWHAG, ZFX, ZNF431

Weak evidence from PAR-CLIP, PMID 24398324 (2):
- GRPEL2 (GrpE like 2, mitochondrial)
- RBBP6 (RB binding protein 6, ubiquitin ligase)

Weak evidence from PAR-CLIP, PMID 26701625 (6):
CD302, LY75, LY75-CD302, MLX, NACC1, TMEM68

Weak evidence from PAR-CLIP, PMID 27292025 (2):
- CDK2AP1 (cyclin dependent kinase 2 associated protein 1)
- RHNO1 (RAD9-HUS1-RAD1 interacting nuclear orphan 1)

Weak evidence from qRT-PCR, PMID 34277865 (1):
DLEU7

microRNA: hsa-miR-195-3p
